Organism: Bos taurus
Type: enzyme
EC: 2.3.1.21
General function: Involved in carnitine O-palmitoyltransferase activity

Reactions:
Palmityl-CoA + L-Carnitine <=> L-Palmitoylcarnitine + Coenzyme A
Stearoyl-CoA + L-Carnitine <=> Stearoylcarnitine + Coenzyme A

Pathways:
Fatty acid beta-oxidation; Lipid metabolism

Associated metabolites:
L-Carnitine; Palmityl-CoA

Protein: Carnitine O-palmitoyltransferase 1, muscle isoform (gene CPT1B, UniProt Q58DK1, BMDBP00245)